Automatic matches of the figure's words to Homo sapiens gene names (unchecked): MAPK1, MAPK12, MAPK11, BCL3, MAPK10, CHUK, RELB, MAPK9, IKBKB, MAPK3, MAPK8, GSK3B, PIK3CG, PIK3R3, AKT3, PIK3CD, NFKB1, NFKB2, REL, AKT1, IKBKG, MAPK13, MAPK14, AKT2, PIK3R5, TBL1XR1, PIK3R6, PIK3CB, RELA, PIK3R4, PIK3CA

Caption: In resting cells, Bcl3 undergoes continuous degradation mediated by the GSK3β phosphorylation possibly at Ser394 and Ser398. Upon LPS stimulation, Akt undergoes activation through in the PI3K signaling pathway and stabilizes Bcl3 through two mechanisms; inactivating GSK3β through direct phosphorylation and inducing nuclear translocation by phosphorylation of Bcl3 at Ser33. Akt might be directly involved in IKK1 phosphorylation. IKK2 is phosphorylated by canonical NF-kB activation pathway. IKK in turn leads to Bcl3 phosphorylation at Ser446 and other residues. In addition, Erk2 also gets activated in the MAPK/ERK pathways and phosphorylates Bcl3 at Ser114. All three phosphorylation events increase Bcl3’s transcriptional potential with NF-κB p52.
Paper: Bcl3 phosphorylation by Akt, Erk2 and IKK is required for its transcriptional activity. Vivien Ya-Fan Wang, et al. Mol Cell. 2017 Aug 3;67(3):484-497.e5. PMC6571149, Figure 7
Pathway figure: Model of Bcl3 activation
